A biochemical reaction

[Equation]
gamma-Glutamyl-gamma-aminobutyraldehyde + NADP+ + H2O <=> 4-(L-gamma-Glutamylamino)butanoate + NADPH + H+

[Compounds]
  H2O (C00001, H2O)
  NADPH (C00005, C21H30N7O17P3)
  NADP+ (C00006, C21H29N7O17P3)
  H+ (C00080, H)
  gamma-Glutamyl-gamma-aminobutyraldehyde (C15700, C9H16N2O4)
  4-(L-gamma-Glutamylamino)butanoate (C15767, C9H16N2O5)

[Substrate-product pairs]
  NADPH / NADP+ (RC00001)
  gamma-Glutamyl-gamma-aminobutyraldehyde / 4-(L-gamma-Glutamylamino)butanoate (RC00080)

[Pathways]
  Arginine and proline metabolism (map00330)
  Metabolic pathways (map01100)

[Modules]
  GABA biosynthesis, prokaryotes, putrescine => GABA (M00136)

Name of this reaction: 4-(gamma-L-glutamylamino)butanal:NADP+ oxidoreductase
KEGG reaction R07418

[Enzymes]
  4-(gamma-glutamylamino)butanal dehydrogenase (EC 1.2.1.99)

[Orthologs]
  4-(gamma-glutamylamino)butanal dehydrogenase (puuC, aldH, K09472): E. coli puuC

[Cross-references]
  RHEA: 28413
